# tsgA

Organism: Escherichia coli K-12 MG1655
Source: RegulonDB 14.5
Location: 3492568-3493749, forward strand
Promoter sequences: the transcription start is the capital letter

Genes in order:
1. tsgA (b3364): putative transporter TsgA

Transcription units:
- tsgA, from promoter tsgAp, start -49 from tsgA, sequence tttagcaaccgattgcaataaaacatttaaacagatcacaaaatcacctaaaatcgcccgCtcgcggcatatcccgctatg; repressed by NsrR. Weak evidence.
